Complex: ubc-13-uev-1 ubiquitin-conjugating enzyme E2 complex
Organism: Caenorhabditis elegans
Complex Portal accession: CPX-4625
Also called: UBC13-UEV1 complex

Implicated in the non-proteolytic regulation of signaling pathways by contributing to the addition of lysine 63-linked ubiquitin chains to proteins. Transfers the thioester-bound donor ubiquitin from ubc-13 onto the uev-1 catalytically inactive E2 variant. The heterodimer then catalyzes the formation of multiubiquitin chains linked by isopeptide bonds between Lys-63 and the C-terminus of the next monomer in the chain. This type of polyubiquitination does not lead to protein degradation by the proteasome but instead mediates activation of target genes by activating intracellular signaling cascades.

Properties: Although uev-1 is structurally similar to ubc-13 it has no catalytic activity but provides context-specificity to the activity of ubc-13.

Gene Ontology: UBC13-MMS2 complex (GO:0031372); ubiquitin conjugating enzyme activity (GO:0061631); K63-linked polyubiquitin modification-dependent protein binding (GO:0070530); positive regulation of intracellular signal transduction (GO:1902533); positive regulation of protein K63-linked ubiquitination (GO:1902523)

Components:
uev-1 (Ubiquitin-conjugating enzyme E2 variant 1, UniProt O45495)
ubc-13 (Ubiquitin-conjugating enzyme E2 13, UniProt Q95XX0)

EC: 2.3.2.23
Evidence: physical interaction evidence used in manual assertion (ECO:0000353); intact:EBI-337121
References: PMID 15530417, PMID 21179194, PMID 24595290